Reaction: D-glucose (MNXM1364061) [side 1] + ubiquinone-8 (MNXM1368798) [side 2] + H2O (WATER) [side 1] = ubiquinol-8 (MNXM191) [side 2] + H(+) (MNXM1) [side 1] + D-gluconate (MNXM341) [side 1]
Mass and charge balanced. Transport between compartments.
Compounds:
- D-glucose (MNXM1364061; chebi:4167), C6H12O6, charge 0, SMILES OC[C@H]1OC(O)[C@H](O)[C@@H](O)[C@@H]1O
- ubiquinone-8 (MNXM1368798; chebi:61683), C49H74O4, charge 0, SMILES COC1=C(OC)C(=O)C(C/C=C(\C)CC/C=C(\C)CC/C=C(\C)CC/C=C(\C)CC/C=C(\C)CC/C=C(\C)CC/C=C(\C)CCC=C(C)C)=C(C)C1=O
- H2O (WATER; mnx:WATER), H2O, charge 0, SMILES [H]O[H]
- ubiquinol-8 (MNXM191; chebi:61682), C49H76O4, charge 0, SMILES COC1=C(O)C(C)=C(C/C=C(\C)CC/C=C(\C)CC/C=C(\C)CC/C=C(\C)CC/C=C(\C)CC/C=C(\C)CC/C=C(\C)CCC=C(C)C)C(O)=C1OC
- H(+) (MNXM1; mnx:PROTON), H, charge 1, SMILES [H+]
- D-gluconate (MNXM341; chebi:18391), C6H11O7, charge -1, SMILES O=C([O-])[C@H](O)[C@@H](O)[C@H](O)[C@H](O)CO

The same reaction in each source database:
- BiGG: Ubiquinol-8 [cytosol] + D-Gluconate [extracellular] + H+ [extracellular] = Ubiquinone-8 [cytosol] + D-Glucose [extracellular] + H2O H2O [extracellular]
- BiGG: Ubiquinol-8 [cytosol] + D-Gluconate [periplasm] + H+ [periplasm] = Ubiquinone-8 [cytosol] + D-Glucose [periplasm] + H2O H2O [periplasm]
- ModelSEED: H2O [inside] + D-Glucose [inside] + Ubiquinone-8 [outside] = H+ [inside] + GLCN [inside] + Ubiquinol-8 [outside]
- VMH: Water [extracellular] + D-glucose [extracellular] + Ubiquinone-8 [cytosol] => h [extracellular] + Ubiquinol-8 [cytosol] + D-gluconate [extracellular]
- VMH: Water [periplasm] + D-glucose [periplasm] + Ubiquinone-8 [cytosol] => h [periplasm] + Ubiquinol-8 [cytosol] + D-gluconate [periplasm]

Names: Glucose dehydrogenase (ubiquinone-8 as acceptor); Glucose dehydrogenase (ubiquinone-8 as acceptor) (periplasm); GLCDpp; GLCDe

Source identifiers: BiGG GLCDe, BiGG GLCDpp, ModelSEED rxn08608, ModelSEED rxn10116, VMH GLCDe, VMH GLCDepp
MetaNetX MNXR100177
